Sr²⁺ against osteoporosis in the treatment of bone defect
Strategic incorporation of metal ions in bone regenerative scaffolds: multifunctional platforms for advancing osteogenesis. Yunnong Luo, et al. Regen Biomater. 2025;12(NA). PMC12317318, F4

Schematic diagram of Sr²⁺ against osteoporosis in the treatment of bone defect. (A) Sr²⁺ suppresses osteoclast activity by modulating the OPG/RANKL/RANK pathway. (B) Sr²⁺ inhibits the differentiation of MSCs into adipocytes by activating the Wnt 5a and NFATc/Maf pathways to combat osteoporosis. (C) Sr²⁺ reduces ROS production by promoting autophagy and activates the Akt/mTOR pathway to combat osteoporosis
